PMF1-BGLAP (Homo sapiens): relations recorded in Comparative Toxicogenomics Database

PMF1-BGLAP is affected by cisplatin [PMID 27392435]; rotenone [PMID 29955902]; trichostatin A [PMID 28542535]; urethane [PMID 28818685]; valproic acid [PMID 26272509, 28001369].